Citronellate (cpd15166) in ModelSEED biochemistry

formula C10H17O2, charge -1, mass 169.0; SMILES CC(C)=CCCC(C)CC(=O)[O-]; InChIKey GJWSUKYXUMVMGX-UHFFFAOYSA-M

Synonyms: 3,7-Dimethyl-6-octenoic acid; Citronellic acid

KEGG C16462

Formed in:
- H2O + NAD + (R)-(+)-Citronellal => NADH + 2 H+ + Citronellate (rxn07876, EC 1.2.1.-)
- H2O + NAD + (S)-(-)-Citronellal => NADH + 2 H+ + Citronellate (rxn07885, EC 1.2.1.-)
Consumed in:
- ATP + CoA + Citronellate <=> PPi + AMP + Citronellyl-CoA (rxn07877, EC 6.2.1.-)